Grik5 (MGI:MGI:95818)
Organism: Mus musculus
Type: Gene Ontology causal activity model

Annotated activities:
- Grik5 has kainate selective glutamate receptor activity [PMID 1310861]
- Grik5 acts causally upstream of or within regulation of synaptic vesicle fusion to presynaptic active zone membrane (occurs in hippocampus CA3; occurs in glutamatergic neuron) [PMID 12533602]
- Grik5 acts causally upstream of or within synaptic transmission, glutamatergic (occurs in hippocampus CA3) [PMID 12533602]
- Grik5 acts causally upstream of or within regulation of membrane potential [PMID 1310861]
- Grik5 acts causally upstream of or within excitatory postsynaptic potential (occurs in pyramidal neuron; occurs in hippocampus CA3) [PMID 12533602]
- Grik5 has protein binding; input Dpysl3 [PMID 24227739]
- Grik5 has protein binding; input Dpysl2 [PMID 24227739]
Other statements:
- Grik5 (located in endoplasmic reticulum) [PMID 16814779]
- Grik5 (located in membrane (part of hippocampus CA3)) [PMID 12954862]
- Grik5 (located in postsynaptic membrane (part of hippocampus CA3; part of pyramidal neuron)) [PMID 12954862]
- Grik5 (located in presynaptic membrane (part of hippocampus CA3; part of glutamatergic neuron)) [PMID 12954862]
- Grik5 (part of kainate selective glutamate receptor complex (part of hippocampus CA3)) [PMID 12954862]
- Grik5 (part of kainate selective glutamate receptor complex) [PMID 17174564]